Target: PRSS45P
Organism: Homo sapiens
Identifier: Q7RTY3
Protein name: Putative serine protease 45

Regulation collected from pathway and interaction resources:
- E2F4 (Transcription factor E2F4) regulates transcription of PRSS45P [HTRIdb; PMID 17531812]

Intercellular roles and location: ecm, secreted enzyme, secreted peptidase, transmembrane, transmembrane predicted